Diatrizoate sodium (USP)
KEGG drug D01013
Also called: Sodium amidotrizoate (INN); Urovist sodium (TN)

## Properties
  Formula: C11H8I3N2O4. Na
  Exact mass: 635.7516
  Mol weight: 635.89

## Efficacy
  Diagnostic aid (radiopaque medium)

## Classification
  Anatomical Therapeutic Chemical (ATC) classification > V VARIOUS > V08 CONTRAST MEDIA > V08A X-RAY CONTRAST MEDIA, IODINATED > V08AA Watersoluble, nephrotropic, high osmolar X-ray contrast media > V08AA01 Diatrizoic acid

## Comment
  ATC code: V08AA01
  Chemical structure group: DG01172
  Product (DG01172): D01940<JP/US> D02015<US>
  Product (mixture): D01940<JP/US>

## Cross-references
  CAS: 737-31-5
  PubChem: 7848076
  ChEBI: 53692
  LigandBox: D01013
  J-GLOBAL: J22.206B
